HUWE1 is a molecular link controlling RAF-1 activity supported by the Shoc2 scaffold.
Source: Biofactoid, through Pathway Commons. Organism: Homo sapiens.
These relations were computed from reaction records, so a cited paper may support only one of the underlying steps.

Relations between its molecules:
- HUWE1 changes the state of SHOC2.

Genes (2): HUWE1, SHOC2